MNXR151370: chlorophyllide-a:NADP+ oxidoreductase

Reaction: H(+) (MNXM1) + NADPH (MNXM738702) + 2,4-divinyl protochlorophyllide a (MNXM741306) = NADP(+) (MNXM5) + protochlorophyllide (MNXM738915)
Mass and charge balanced.
Compounds:
- H(+) (MNXM1; mnx:PROTON), H, charge 1, SMILES [H+]
- NADPH (MNXM738702; chebi:57783), C21H26N7O17P3, charge -4, SMILES NC(=O)C1=CN([C@@H]2O[C@H](COP(=O)([O-])OP(=O)([O-])OC[C@H]3O[C@@H](N4C=NC5=C4N=CN=C5N)[C@H](OP(=O)([O-])[O-])[C@@H]3O)[C@@H](O)[C@H]2O)C=CC1
- 2,4-divinyl protochlorophyllide a (MNXM741306; chebi:30619), C35H30MgN4O5, charge 0, SMILES C=CC1=C(C)C2=CC3=[N+]4C(=C5C6=C(C(=O)[C@@H]5C(=O)OC)C(C)=C5C=C7C(C=C)=C(C)C8=[N+]7[Mg-2]4(N2C1=C8)N56)C(CCC(=O)O)=C3C
- NADP(+) (MNXM5; chebi:58349), C21H25N7O17P3, charge -3, SMILES NC(=O)C1=CC=C[N+]([C@@H]2O[C@H](COP(=O)([O-])OP(=O)([O-])OC[C@H]3O[C@@H](N4C=NC5=C4N=CN=C5N)[C@H](OP(=O)([O-])[O-])[C@@H]3O)[C@@H](O)[C@H]2O)=C1
- protochlorophyllide (MNXM738915; chebi:16673), C35H32MgN4O5, charge 0, SMILES C=CC1=C(C)C2=CC3=[N+]4C(=C5C6=C(C(=O)[C@@H]5C(=O)OC)C(C)=C5C=C7C(CC)=C(C)C8=[N+]7[Mg-2]4(N2C1=C8)N56)C(CCC(=O)O)=C3C
EC numbers: 1.3.1.75 (3,8-divinyl protochlorophyllide a 8-vinyl-reductase (NADPH))

The same reaction in each source database:
- KEGG R06896 (chlorophyllide-a:NADP+ oxidoreductase): Divinylprotochlorophyllide + NADPH + H+ <=> Protochlorophyllide + NADP+
